# VRK1 (VRK serine/threonine kinase 1)

Organism: Homo sapiens
Source: iPTMnet

Substrates (phosphorylation sites) (8):
- TP53 (tumor protein p53): T18 (HPRD); T18 (SIGNOR); T18 (UniProt); PMID 10747897, 10951572, 11709713, 11883897, 10606744
- ATF2 (activating transcription factor 2): S62 (SIGNOR); T73 (SIGNOR); S62 (UniProt); T73 (UniProt); PMID 15105425
- JUN (Jun proto-oncogene, AP-1 transcription factor subunit): S63 (SIGNOR); S73 (SIGNOR); PMID 15378002
- BANF1 (barrier to autointegration nuclear assembly factor 1): S4 (SIGNOR); T2 (SIGNOR); T3 (SIGNOR); S4 (UniProt); T2 (UniProt); T3 (UniProt); PMID 16371512, 16495336
- COIL (coilin): S184 (UniProt); PMID 21920476
- VRK1 (VRK serine/threonine kinase 1): T355 (UniProt); PMID 11883897
- NBN (nibrin): S343 (RLIMS-P); PMID 26869104
- H3C1 (H3 clustered histone 1): S11 (SIGNOR); PMID 17938195
